Decrease (loss of) fetal male germ cells leads to Decrease, Sperm count
Key event relationship 3782, AOP-Wiki
Upstream event: Decrease (loss of) fetal male germ cells
Downstream event: Decrease, Sperm count

Part of:
- Inhibition of CYP26B1 activity in fetal testis leading to reduced fertility (AOP 400)